Regulatory module: Module M5: pentose-phosphate shunt
Species: Pseudomonas aeruginosa PAO1
Database: Abasy Atlas
Enriched processes: pentose-phosphate shunt (GO:0006098, q = 3.8e-02)
Method: natural decomposition of the regulatory network into locally independent modules

Genes:
- hexR: HexR family transcriptional regulator
- zwf: glucose-6-phosphate 1-dehydrogenase
